Pathway figure: IFNG signaling through the JAK/STAT1 pathway
Paper: Interferon Gamma in Successful Pregnancies. Shawn P. Murphy, et al. Biol Reprod. 2009 May;80(5):848-859. PMC2849832, F1
Possible Homo sapiens genes, matched automatically to the figure's text: IFNG, JAK1, JAK2, STAT1, ICAM1, IRF1, IRF2, CDKN1A, PSMB8, PSMB9, IFNGR2, IFNGR1

Caption: Schematic of IFNG signaling through the JAK/STAT1 pathway. Binding of IFNG to its receptor results in activation of the JAKs, which phosphorylate cytoplasmic monomers of STAT1. Phosphorylated STAT1 dimerizes, translocates to the nucleus, and activates transcription from gene promoters containing GAS (primary responses), such as IRF1. In the secondary responses, IRF1 activates transcription of IRF2, CDKN1A, caspases, and the MHC class Ia genes by binding IFN response elements (IRE), whereas STAT1 and IRF1 cooperate to transactivate expression of other genes, such as guanylate binding protein (GBP), PSMB8, PSMB9, and CIITA. P, phosphorylated.
